MNXR170007: reaction in the MetaNetX namespace

Reaction: reduced [NADPH--hemoprotein reductase] (MNXM1090405) + O2 (MNXM735438) + 17beta,19-dihydroxy-3-oxo-5alpha-androstanone (MNXM745136) = oxidized [NADPH--hemoprotein reductase] (MNXM1090406) + 17beta-hydroxy-3,19-dioxo-5alpha-androstanone (MNXM745137) + 2 H2O (WATER)
Not balanced or not checked.
Compounds:
- reduced [NADPH--hemoprotein reductase] (MNXM1090405; rheaG:11964)
- O2 (MNXM735438; chebi:15379), O2, charge 0, SMILES O=O
- 17beta,19-dihydroxy-3-oxo-5alpha-androstanone (MNXM745136; chebi:137031), C19H30O3, charge 0, SMILES C[C@]12CC[C@H]3[C@@H](CC[C@H]4CC(=O)CC[C@@]43CO)[C@@H]1CC[C@@H]2O
- oxidized [NADPH--hemoprotein reductase] (MNXM1090406; rheaG:11965)
- 17beta-hydroxy-3,19-dioxo-5alpha-androstanone (MNXM745137; chebi:137032), C19H28O3, charge 0, SMILES C[C@]12CC[C@H]3[C@@H](CC[C@H]4CC(=O)CC[C@@]43C=O)[C@@H]1CC[C@@H]2O
- H2O (WATER; mnx:WATER), H2O, charge 0, SMILES [H]O[H]

The same reaction in each source database:
- Rhea 53204: 17beta,19-dihydroxy-3-oxo-5alpha-androstanone + reduced [NADPH--hemoprotein reductase] + O2 = 17beta-hydroxy-3,19-dioxo-5alpha-androstanone + oxidized [NADPH--hemoprotein reductase] + 2 H2O + H(+)
